NDST2: pathway-derived functional interactions
Reactome functional interaction network. Organism: Homo sapiens.

- NDST2 acts on [catalysis] AGRN, GPC1, GPC2, GPC3, GPC4, GPC5, GPC6, HSPG2, SDC1, SDC2, SDC3, SDC4.